RNF111 (ring finger protein 111)
Signalling relations curated in SPIKE. Organism: Homo sapiens.

Downstream: RNF111 inhibits (-) SKI by ubiquitination [Nagano 2007, PMID 17510063]
Downstream: RNF111 inhibits (-) SMAD7 by ubiquitination [Koinuma 2003, PMID 14657019]
Downstream: RNF111 inhibits (-) SKIL by ubiquitination [Nagano 2007, PMID 17510063]
Interacts with: UBE2I (Y2H) [PMID 20936779]; SMURF2 (Y2H) [PMID 15231748]; SKIL [PMID 17510063]; SKI [PMID 17510063]; CREB1 (Y2H) [PMID 20936779]; SMAD3 (IP) [PMID 16189514]; SMAD7 [PMID 14657019]; AXIN1 (IP) [PMID 16601693]